Automatic matches of the figure's words to Homo sapiens gene names (unchecked): IL33, ATIC, IRAK1, TRAF6, IL5, MYD88

Caption: Effects of IL-33, as pro-inflammatory and regulatory, on the central nervous system, liver, cardiovascular system, and pulmonary system. Following activation of the IL-33 pathway, and subsequent activation of NF-κB, JNK, and ERK/MAPK pathways, a pro-inflammatory response is initiated. This pro-inflammatory response results in the release of cytokines, including IL-3, IL-4, and IL-5. These cytokines act on target cells within the central nervous, hepatic, cardiovascular, and pulmonary systems. Within the central nervous system, activated oligodendrocytes, astrocytes, microglia, and neurons induce pro-inflammatory or regulatory effects. In the liver, activated macrophages and hepatic sinusoidal endothelial cells (HSECs) induce pro-inflammatory effects, while FoxP3+ Tregs induce regulatory effects. In the heart, cardiac endothelial cells induce pro-inflammatory or regulatory effects. In the pulmonary system, pulmonary endothelial cells and M2 macrophages induce pro-inflammatory and regulatory effects.
Paper: The Role of Pro-Inflammatory and Regulatory Signaling by IL-33 in the Brain and Liver: A Focused Systematic Review of Mouse and Human Data and Risk of Bias Assessment of the Literature. Nika Zharichenko, et al. Int J Mol Sci. 2020 Jun;21(11):3933. PMC7312033, F2
Pathway figure: IL-33, as pro-inflammatory and regulatory, on the central nervous system, liver, cardiovascular system, and pulmonary system
